Target: TFF3
Organism: Homo sapiens
Identifier: Q07654
Protein name: Trefoil factor 3

Regulation collected from pathway and interaction resources:
- ARNT+HIF1A complex acts on TFF3 [SPIKE; PMID 11342587]
- Signalling regulators without a cited paper, each activates TFF3: ARNT, HIF1A, NFKB1, RELA, STAT6 [Wang]
- Signalling regulators without a cited paper, each inhibits TFF3: VANGL1 [Wang]
- NFKB1 complex induces transcription of TFF3 [ExTRI, TRRUST; PMID 12297725, 12912861, 15177881]
- NFKB1+NFKB2 complex induces transcription of TFF3 [ExTRI, TRRUST; PMID 12297725, 12912861, 15177881]
- NFKB1+REL complex induces transcription of TFF3 [ExTRI, TRRUST; PMID 12297725, 12912861, 15177881]
- NFKB1+RELA complex induces transcription of TFF3 [ExTRI, TRRUST; PMID 12297725, 12912861, 15177881]
- NFKB1+RELB complex induces transcription of TFF3 [ExTRI, TRRUST; PMID 12297725, 12912861, 15177881]
- NFKB2 complex induces transcription of TFF3 [ExTRI, TRRUST; PMID 12297725, 12912861, 15177881]
- NFKB2+REL complex induces transcription of TFF3 [ExTRI, TRRUST; PMID 12297725, 12912861, 15177881]
- NFKB2+RELA complex induces transcription of TFF3 [ExTRI, TRRUST; PMID 12297725, 12912861, 15177881]
- NFKB2+RELB complex induces transcription of TFF3 [ExTRI, TRRUST; PMID 12297725, 12912861, 15177881]
- REL complex induces transcription of TFF3 [ExTRI, TRRUST; PMID 12297725, 12912861, 15177881]
- RELA complex induces transcription of TFF3 [ExTRI, TRRUST; PMID 12297725, 12912861, 15177881]
- RELA+RELB complex induces transcription of TFF3 [ExTRI, TRRUST; PMID 12297725, 12912861, 15177881]
- RELB complex induces transcription of TFF3 [ExTRI, TRRUST; PMID 12297725, 12912861, 15177881]
- REL+RELA complex induces transcription of TFF3 [ExTRI, TRRUST; PMID 12297725, 12912861, 15177881]
- REL+RELB complex induces transcription of TFF3 [ExTRI, TRRUST; PMID 12297725, 12912861, 15177881]
- AR (Androgen receptor) induces transcription of TFF3 [ExTRI, GEREDB, NTNU.Curated; PMID 18516291, 21170267]
- NFKB1 (Nuclear factor NF-kappa-B p105 subunit) induces transcription of TFF3 [RegNetwork, TRED, TRRUST, DoRothEA confidence A; PMID 12297725, 12912861]
- RELA (Transcription factor p65) induces transcription of TFF3 [TRRUST, DoRothEA confidence D; PMID 12297725, 12912861]
- ARNT (Aryl hydrocarbon receptor nuclear translocator) regulates transcription of TFF3 [PAZAR; PMID 11342587]
- CDX2 (Homeobox protein CDX-2) induces transcription of TFF3 [ExTRI, NTNU.Curated, SIGNOR, TRRUST, DoRothEA confidence D; PMID 17182120]
- CEBPB (CCAAT/enhancer-binding protein beta) induces transcription of TFF3 [TRRUST, DoRothEA confidence D; PMID 12297725]
- ERG (Transcriptional regulator ERG) induces transcription of TFF3 [ARACNe-GTEx, ExTRI, NTNU.Curated, TRRUST, DoRothEA confidence D; PMID 21170267]
- FOSB+JUN complex induces transcription of TFF3 [ExTRI, NTNU.Curated; PMID 10095097]
- FOSB+JUNB complex induces transcription of TFF3 [ExTRI, NTNU.Curated; PMID 10095097]
- FOSB+JUND complex induces transcription of TFF3 [ExTRI, NTNU.Curated; PMID 10095097]
- FOSL1+JUN complex induces transcription of TFF3 [ExTRI, NTNU.Curated; PMID 10095097]
- FOSL1+JUNB complex induces transcription of TFF3 [ExTRI, NTNU.Curated; PMID 10095097]
- FOSL1+JUND complex induces transcription of TFF3 [ExTRI, NTNU.Curated; PMID 10095097]
- FOSL2+JUN complex induces transcription of TFF3 [ExTRI, NTNU.Curated; PMID 10095097]
- FOSL2+JUNB complex induces transcription of TFF3 [ExTRI, NTNU.Curated; PMID 10095097]
- FOSL2+JUND complex induces transcription of TFF3 [ExTRI, NTNU.Curated; PMID 10095097]
- FOS+JUN complex induces transcription of TFF3 [ExTRI, NTNU.Curated; PMID 10095097]
- FOS+JUNB complex induces transcription of TFF3 [ExTRI, NTNU.Curated; PMID 10095097]
- FOS+JUND complex induces transcription of TFF3 [ExTRI, NTNU.Curated; PMID 10095097]
- GATA6 (Transcription factor GATA-6) induces transcription of TFF3 [ExTRI, NTNU.Curated; PMID 10684977]
- HIF1A (Hypoxia-inducible factor 1-alpha) induces transcription of TFF3 [GEREDB, PAZAR, RegNetwork, TFe, TRED, DoRothEA confidence A; PMID 19076725]
- JUN complex induces transcription of TFF3 [ExTRI, NTNU.Curated; PMID 10095097]
- JUN (Transcription factor Jun) induces transcription of TFF3 [ENCODE-distal, NTNU.Curated, RegNetwork, TRED, DoRothEA confidence D; PMID 10095097]
- JUNB complex induces transcription of TFF3 [ExTRI, NTNU.Curated; PMID 10095097]
- JUNB+JUND complex induces transcription of TFF3 [ExTRI, NTNU.Curated; PMID 10095097]
- JUND complex induces transcription of TFF3 [ExTRI, NTNU.Curated; PMID 10095097]
- JUN+JUNB complex induces transcription of TFF3 [ExTRI, NTNU.Curated; PMID 10095097]
- JUN+JUND complex induces transcription of TFF3 [ExTRI, NTNU.Curated; PMID 10095097]
- STAT6 (Signal transducer and activator of transcription 6) induces transcription of TFF3 [ExTRI, GEREDB, NTNU.Curated; PMID 15004182]
- Small molecules without a cited paper, each acts on TFF3: 2733526 [CancerDrugsDB]
- Binding partners, no direction known: TFF3 [HINT, HPRD; PMID 14690424, 31658587, 7718582]

Intercellular roles and location: ecm, extracellular, intracellular, ligand, secreted, transmembrane